A human disease entry

Pathogens
* Fusobacterium nucleatum
* Fusobacterium fusiforme
* Fusobacterium periodonticurm
* Fusobacterium naviforme
* Fusobacterium alocis
* Fusobacterium sulci
* Leptotrichia buccalis
* Borrelia vincentii

Drugs
* Tetracycline hydrochloride
* Doxycycline
* Doxycycline hyclate
* Doxycycline calcium
* Minocycline hydrochloride
* Demeclocycline hydrochloride
* Penicillin G procaine

Name of this disease: Acute necrotizing ulcerative gingivitis
KEGG disease H01440
Also called: Vincent gingivitis; Vincent angina; Trench mouth
Category: Bacterial infectious disease

Acute necrotizing ulcerative gingivitis, also known as Trench mouth, Vincent angina and Vincent gingivitis is an acute bacterial infection of the gingiva caused by spirochetes, fusiform bacteria, or an overgrowth of normal oral flora. Predisposing factors include poor oral hygiene, advancing age, impaired nutritional status, smoking or chewing tobacco, immunosuppression, preexisting gingivitis, extreme stress, or lack of sleep. If the symptom progresses, the periodontium may be destroyed. Possible systemic manifestations include fever, anorexia, weakness, and fatigue.

Parent group
* Anaerobic infection

Classification
* Human diseases in ICD-11 classification > 01 Certain infectious or parasitic diseases > Other bacterial diseases > 1C1H  Necrotising ulcerative gingivitis
* Genome-based classification of infectious diseases > Bacterial infections > Infections caused by bacteria

Cross-references
* ICD-11: 1C1H
* MeSH: D005892
* MedlinePlus: 001044

References
* Holbrook WP and Cawson RA. The problem of the taxonomy of the fusiform bacillus of acute necrotizing ulcerative gingivitis (Vincent's gingivitis). Antonie Van Leeuwenhoek 57:55-8 (1990) PMID:2196849
* Carlson DS and Pfadt E. Vincent and Ludwig angina: two damaging oral infections. Nursing 41:55-8 (2011) PMID:21248581 [description, pathogen]
